Chrysanthemic acid <=> Chrysanthemoyl-CoA
KEGG reaction R13657

Equation:
Chrysanthemic acid <=> Chrysanthemoyl-CoA
